MNXR157822: Glucokinase

Reaction: B DASH D DASH glucose c + ATP = beta-D-glucose 6-phosphate + ADP
Not balanced or not checked.

The same reaction in each source database:
- BiGG GLUKg (Glucokinase): ADP C10H12N5O10P2 + H+ + Beta D glucose 6 phosphate C6H11O9P = ATP C10H12N5O13P3 + B DASH D DASH glucose c
